Phenethylamines
organism not stated, Comparative Toxicogenomics Database, MeSH D010627

Interactions in context:
- MAOB protein affects the metabolism of Phenethylamines (PMID 7430361)
